MNXR190800: CDP phosphohydrolase

Reaction: CDP + H2O = CMP + H(+) + phosphate
Mass and charge balanced.
Compounds:
- CDP (MNXM1102191; chebi:58069), C9H12N3O11P2, charge -3, SMILES NC1=NC(=O)N([C@@H]2O[C@H](COP(=O)([O-])OP(=O)([O-])[O-])[C@@H](O)[C@H]2O)C=C1
- H2O (WATER; mnx:WATER), H2O, charge 0, SMILES [H]O[H]
- CMP (MNXM1103302; chebi:60377), C9H12N3O8P, charge -2, SMILES NC1=NC(=O)N([C@@H]2O[C@H](COP(=O)([O-])[O-])[C@@H](O)[C@H]2O)C=C1
- H(+) (MNXM1; mnx:PROTON), H, charge 1, SMILES [H+]
- phosphate (MNXM9; chebi:43474), HO4P, charge -2, SMILES [H]OP(=O)([O-])[O-]
EC numbers: 3.6.1.5 (apyrase); 3.6.1.6 (nucleoside diphosphate phosphatase)

The same reaction in each source database:
- BiGG CDPPH (CDP phosphohydrolase): CMP C9H12N3O8P + H+ + Phosphate = CDP C9H12N3O11P2 + H2O H2O
- BiGG r0139 (CDP diphosphohydrolase Pyrimidine metabolism): CMP C9H12N3O8P + H+ + Phosphate = H2O H2O + CDP C9H12N3O11P2
- KEGG R00514 (CDP phosphohydrolase): CDP + H2O <=> CMP + Orthophosphate
- MetaCyc RXN-12198 (nucleoside-diphosphate phosphohydrolase): CDP + H2O => phosphate + CMP + H+
- Rhea 64880: CDP + H2O = CMP + phosphate + H(+)
- ModelSEED rxn00366 (CDP phosphohydrolase; CDP diphosphohydrolase; R00514; nucleoside-diphosphate phosphohydrolase): H2O + CDP = Phosphate + CMP + 2 H+
- VMH r0139: Water + CDP => h + hydrogenphosphate + CMP
